MNXR205628: reaction in the MetaNetX namespace

Reaction: aflatoxin B1 C(6a)-monoaldehyde (MNXM10642) = Aflatoxin B1 Dialdehyde (MNXM1560535)
Not balanced or not checked.

The same reaction in each source database:
- VMH HMR_7027: Aflatoxin B1 Dialdehyde => Alpha-(1,2-Dihydroxyethyl)-1,2,3,4-Tetrahydro-7-Hydroxy-9-Methoxy-3,4-Dioxocyclopenta[C][1]Benzopyran-6-Acetaldehyde
